Relations of Homo sapiens ATP5F1B in Comparative Toxicogenomics Database, through Pathway Commons
Gene-to-gene relations here were derived automatically, often by joining two papers through a shared chemical. They need not mean that one gene acts on the other.

ATP5F1B has its expression controlled by PPARGC1A [PMID 20860658].
ATP5F1B has its state changed by ABCB1 [PMID 15112361, 21798748]; FLOT1 [PMID 22669515, 25895662]; FLOT2 [PMID 22669515, 25895662]; OGA; SLC22A1 [PMID 21798748, 24947867]; SLCO1A2 [PMID 21798748, 24947867]; SLCO1B1 [PMID 21798748, 24947867]; SLCO1B3 [PMID 21798748, 24947867]; SLCO2A1 [PMID 21798748, 24947867]; SLCO2B1 [PMID 21798748, 24947867]; SLCO5A1 [PMID 21798748, 24947867].
ATP5F1B is affected by (Z)-3-butylidenephthalide [PMID 23770345]; 17beta-estradiol [PMID 20211987]; 4,4'-sulfonyldiphenol [PMID 34186270]; 5-aza-2'-deoxycytidine [PMID 19294695]; Arsenic [PMID 21514422, 34352348]; Bisphenol B [PMID 34186270]; CD437 [PMID 12958071]; N-benzyloxycarbonyl-L-leucyl-L-leucyl-L-leucinal [PMID 20860658]; Niacin [PMID 18316796]; Nicotinic acid [PMID 18316796]; Rosiglitazone [PMID 20860658]; Vanadium [PMID 19000753]; Vitamin E [PMID 19244175]; aristolochic acid A [PMID 33212167]; atrazine [PMID 22378314]; bisphenol A [PMID 28279065, 30903817, 33376534, 34186270, 37567409]; bisphenol F [PMID 34186270]; cadmium atom [PMID 33040242]; chloropicrin [PMID 26352163]; cocaine [PMID 17075605]; copper(II) sulfate [PMID 19549813]; cyclosporin A [PMID 20106945, 25562108]; doxorubicin [PMID 26873546, 29803840]; enzyme inhibitor [PMID 23301498]; ethanol [PMID 20621659].
ATP5F1B is affected by fenpyroximate [PMID 33512557]; fulvestrant [PMID 20211987]; hydrogen peroxide [PMID 20044591]; ivermectin [PMID 32959892]; lead(0) [PMID 19921347]; lipopolysaccharide [PMID 31059760]; ochratoxin A [PMID 17316727]; paracetamol [PMID 25704631, 29067470, 31059760]; paraoxon [PMID 20931991]; perfluorooctanoic acid [PMID 22609092]; phenethyl isothiocyanate; pioglitazone [PMID 20860658]; quercetin; retinoid [PMID 28886987]; ribonucleotide; rotenone [PMID 33512557]; silicon dioxide [PMID 25895662]; silver molecular entity [PMID 29703973]; sodium arsenite [PMID 21925251, 29044176]; sulforaphane; tamoxifen [PMID 19400957, 20211987]; tanespimycin [PMID 31370342]; trichostatin A [PMID 19294695]; troglitazone [PMID 20860658]; valproic acid [PMID 29501571].